Alkylnitrile
KEGG compound C01887

Properties
  Formula: CNR

Cross-references
  PubChem: 5000
  ChEBI: 2590
